Automatic matches of the figure's words to Homo sapiens gene names (unchecked): ARNT2, LAMC2, PTPN2, MMP13, GRB7, SERPINB4, GSTP1, FYN, CD82, CSTA, PTPN6, TGFBR1, ADRB2, CCNL1, TGFA, VIM, AREG, CDH1, S100A2, PLD1, EGFR, KRT13, KRT16, LY6D, FGF2, SERPINB3, EFNB2, CTTN, ELF3, RASSF1, FBN1, TOP2B, SMAD4, RARG, RELA, TIMP2, ELF1, CTNND1, TIMP3

Caption: Gene transcripts associated with sensitivity to gefitinib and EGFR and/or head and neck cancer, identified from the genome‐wide statistical analysis, followed by pathway analysis. ADRB2 = adrenergic, beta‐2‐, receptor, surface; AREG = amphiregulin; ARNT2 = aryl‐hydrocarbon receptor nuclear translocator 2; CCNL1 = cyclin L1; CD82 = CD82 molecule; CDH1 = E‐cadherin; CSTA = cystatin A; CTNND1 = catenin; CTTN = cortactin; EFNB2 = ephrin‐B2; EGFR = epidermal growth factor receptor; EGR1 = early growth response 1; ELF1 = E74‐like factor 1; ELF3 = E74‐like factor 3; FBN1 = fibrillin 1; FGF2 = fibroblast growth factor 2; FYN = FYN oncogene related to SRC; GRB7 = growth factor receptor‐bound protein 7; GSTP1 = glutathione S‐transferase pi; HBEGF = heparin‐binding EGF‐like growth factor; HER3 = v‐erb‐b2 avian erythroblastic leukemia viral oncogene homolog 3; KRT4 = keratin 4; KRT13 = keratin 13; KRT16 = keratin 16; LAMC2 = laminin; LY6D = lymphocyte antigen 6 complex; MMP13 = matrix metallopeptidase 13; PLD1 = phospholipase D1; PTPN2 = protein tyrosine phosphatase, non‐receptor type 2; PTPN6 = protein tyrosine phosphatase, non‐receptor type 6; RAP2B = member of RAS oncogene family; RARG = retinoic acid receptor, gamma; RASSF1 = Ras association (RalGDS/AF‐6) domain family 1; RELA = v‐rel reticuloendotheliosis viral oncogene homolog A; S100A2 = S100 calcium‐binding protein A2; SERPINB3 = serpin peptidase inhibitor, clade B (ovalbumin), member 3; SERPINB4 = serpin peptidase inhibitor, clade B (ovalbumin), member 4; SMAD4 = SMAD, mothers against decapentaplegic homolog 4; TGFA = transforming growth factor, alpha; TGFBR1 = transforming growth factor, beta receptor I; TIMP2 = TIMP metallopeptidase inhibitor 2; TIMP3 = TIMP metallopeptidase inhibitor 3; TOP2B = topoisomerase (DNA) II beta; TP73L = tumor protein p73‐like; VIM = vimentin; XDH = xanthine dehydrogenase.
Paper: Identification of Biomarkers in Human Head and Neck Tumor Cell Lines That Predict For In Vitro Sensitivity to Gefitinib. D. Mark Hickinson, et al. Clin Transl Sci. 2009 Jun;2(3):183-192. PMC5350732, F3
Pathway figure: Gene transcripts associated with sensitivity to gefitinib and EGFR and/or head and neck cancer, identified from the genome‐wide statistical analysis, followed by pathway analysis
